Reaction: 1-octadec-9-enoyl-sn-glycerol 3-phosphate (MNXM145555) + Triacylglycerol (18:1(9Z)/18:1(9Z)/16:0) (MNXM728556) = 1,2-Diacyl-sn-glycerol (1,2-di-(9Z)-octadecenoyl, 18:1(9Z)/18:1(9Z)) (MNXM145565) + 1-(9Z)-octadecenoyl,2-hexadecanoyl-sn-glycerol 3-phosphate (MNXM145698)
Not balanced or not checked.

The same reaction in each source database:
- BiGG: 1-octadec-9-enoyl-sn-glycerol 3-phosphate + Triacylglycerol (18:1(9Z)/18:1(9Z)/16:0) = 1,2-Diacyl-sn-glycerol (1,2-di-(9Z)-octadecenoyl, 18:1(9Z)/18:1(9Z)) + 1-(9Z)-octadecenoyl,2-hexadecanoyl-sn-glycerol 3-phosphate

Names: Phospholipid: diacylglycerol acyltransferase (16:0)

Source identifiers: BiGG PLDAGAT1819Z1819Z1602
MetaNetX MNXR102956
